estradiol 3-benzoate
Anolis carolinensis, Comparative Toxicogenomics Database, MeSH C074283

Estradiol 3-benzoate binds to protein:
- ESR1 (PMID 11162928)
